COX-1-mediated PGE2 production in response to HP-PRRSV infection
Highly Pathogenic Porcine Reproductive and Respiratory Syndrome Virus Induces Prostaglandin E2 Production through Cyclooxygenase 1, Which Is Dependent on the ERK1/2-p-C/EBP-β Pathway. Yanmin Bi, et al. J Virol. 2014 Mar;88(5):2810-2820. PMC3958105, FIG 7

Model of COX-1-mediated PGE2 production in response to HP-PRRSV infection. HP-PRRSV engages an ERK1/2-dependent pathway, which leads to the activation of ERK1/2 and, subsequently, the phosphorylation and activation of C/EBP-β. The other signals resulting from PKC in combination with ERK-MAPK might also be involved in the induction of COX-1 by HP-PRRSV. p-C/EBP-β is critical for the transactivation of COX-1, a key enzyme for the synthesis of PGE2. The disruption of ERK1/2 diminished the enhanced COX-1 induced by HP-PRRSV.

Text mining of the figure suggests these Homo sapiens genes: MAP2K1, PRKCI, PRKD3, PRKCG, PRKCQ, MAP2K2, MAPK1, PRKCD, PRKCH, MAPK13, PRKCZ, PRKCA, MAPK3, MAPK12, MAPK10, PRKCE, MAPK9, MAPK8, MAPK11, MAPK14, PRKCB
